Pycr3 (MGI:MGI:1913444)
GO-CAM causal activity model. Organism: Mus musculus.

Annotated activities:
- Pycr3 has cytidine deaminase activity [sequence orthology: GO_REF:0000008]
- Pycr3 has identical protein binding; input Pycr3 [physical interaction: PMID 11591653]
- Pycr3 acts causally upstream of or within obsolete cytidine deamination [sequence orthology: GO_REF:0000008]
- Pycr3 has protein binding; input Ybx3 [physical interaction: PMID 11591653]